Koduru2022 - Lactobacillus fermentum ATCC 14931 (BioModels MODEL2210190004): Valine, leucine and isoleucine degradation
Organism: Limosilactobacillus fermentum ATCC 14931
11 reactions and 10 genes.

- 3-Methyl-2-oxobutanoate + H+ -> 2-methylpropanal + CO2 in the cytoplasm. 3-methyl-2-oxobutanoate decarboxylase (EC 4.1.1.72), encoded by COBRAProtein35 [HMPREF0511_RS02480].
- (S)-3-Methyl-2-oxopentanoate + H+ -> 2-Methylbutanal + CO2 in the cytoplasm. 3-methyl-2-oxopentanoate decarboxylase (EC 4.1.1.72), encoded by COBRAProtein35 [HMPREF0511_RS02480].
- 4-Methyl-2-oxopentanoate + H+ -> 3-methylbutanal + CO2 in the cytoplasm. 4-methyl-2-oxopentanoate decarboxylase (EC 4.1.1.72), encoded by COBRAProtein35 [HMPREF0511_RS02480].
- Isobutyric acid + NAD+ <-> H+ + Isobutyraldehyde + NADH in the cytoplasm. alcohol dehydrogenase (Isobutanol) (EC 1.1.1.1), encoded by COBRAProtein34 [HMPREF0511_RS07650] or COBRAProtein46 [HMPREF0511_RS08585] or COBRAProtein89 [HMPREF0511_RS00965].
- 3-Hydroxy-2-methylpropanoate + NAD+ -> 2-Methyl-3-oxopropanoate + H+ + NADH in the cytoplasm. 3-hydroxyisobutyrate dehydrogenase (EC 1.1.1.31), encoded by COBRAProtein286 [HMPREF0511_RS00415].
- 4-Methyl-2-oxopentanoate + CoA + NAD+ -> CO2 + Isovaleryl_CoA + NADH in the cytoplasm. 2 oxoisovalerate dehydrogenase acylating 4 methyl 2 oxopentaoate (EC 1.2.1.25), encoded by COBRAProtein54 [HMPREF0511_RS06175] and COBRAProtein53 [HMPREF0511_RS06170] and COBRAProtein55 [HMPREF0511_RS06180] and COBRAProtein56 [HMPREF0511_RS06185]. Closed in the default model.
- 3-Methyl-2-oxobutanoate + CoA + NAD+ -> CO2 + Isobutyryl_CoA + NADH in the cytoplasm. 2 oxoisovalerate dehydrogenase acylating 3 methyl 2 oxobutanoate (EC 1.2.1.25), encoded by COBRAProtein54 [HMPREF0511_RS06175] and COBRAProtein53 [HMPREF0511_RS06170] and COBRAProtein55 [HMPREF0511_RS06180] and COBRAProtein56 [HMPREF0511_RS06185]. Closed in the default model.
- (S)-3-Methyl-2-oxopentanoate + CoA + NAD+ -> 2 Methylbutanoyl CoA + CO2 + NADH in the cytoplasm. 2 oxoisovalerate dehydrogenase acylating 3 methyl 2 oxopentanoate (EC 1.2.1.25), encoded by COBRAProtein54 [HMPREF0511_RS06175] and COBRAProtein53 [HMPREF0511_RS06170] and COBRAProtein55 [HMPREF0511_RS06180] and COBRAProtein56 [HMPREF0511_RS06185]. Closed in the default model.
- 3-Hydroxyisobutyrate + NAD+ -> H+ + (S)-Methylmalonate semialdehyde + NADH in the cytoplasm. 3-hydroxyisobutyrate dehydrogenase (EC 1.1.1.31), encoded by COBRAProtein286 [HMPREF0511_RS00415].
- L-Glutamate + (S)-Methylmalonate semialdehyde <-> L-3-Amino-isobutanoate + 2-Oxoglutarate in the cytoplasm. beta-aminobutyric transaminase (EC 2.6.1.22), encoded by COBRAProtein45 [HMPREF0511_RS00760].
- 4-Aminobutanoate + 2-Oxoglutarate -> L-Glutamate + Succinic semialdehyde in the cytoplasm. 4-aminobutyrate transaminase (EC 2.6.1.19), encoded by COBRAProtein45 [HMPREF0511_RS00760].

Genes: COBRAProtein35, COBRAProtein45, COBRAProtein34, COBRAProtein46, COBRAProtein89, COBRAProtein286, COBRAProtein54, COBRAProtein53, COBRAProtein55, COBRAProtein56